CPX-1021
Organism: Saccharomyces cerevisiae S288C
Type: Gene Ontology causal activity model

Other statements:
- CPX-1021 (active in plasma membrane) [PMID 12133835]
- CPX-1021 (active in plasma membrane) [PMID 12221123]
- CPX-1022 (active in plasma membrane) [PMID 12133835]
- CPX-1022 (active in plasma membrane) [PMID 12221123]

Gene products: CPX-1021, CPX-1022